Reaction: 4-Fluoro-trans-cinnamate (MNXM166360) + NH4(+) (MNXM729302) = 4-fluorophenyl-L-alanine (MNXM723461)
Not balanced or not checked.
Compounds:
- 4-Fluoro-trans-cinnamate (MNXM166360; sabiorkM:26710)
- NH4(+) (MNXM729302; chebi:28938), H4N, charge 1, SMILES [H][N+]([H])([H])[H]
- 4-fluorophenyl-L-alanine (MNXM723461; chebi:44909), C9H10FNO2, charge 0, SMILES N[C@@H](CC1=CC=C(F)C=C1)C(=O)O

The same reaction in each source database:
- SABIO-RK: 4-Fluoro-L-phenylalanine = NH3 + 4-Fluoro-trans-cinnamate

Names: phenylalanine ammonia-lyase
EC numbers: 4.3.1.24 (phenylalanine ammonia-lyase)
Source identifiers: SABIO-RK 11588
MetaNetX MNXR144354
